Pathway figure: Light Quality in Regulating Early Seedling Development
Paper: The Role of Light Quality in Regulating Early Seedling Development. Yunmin Wei, et al. Plants (Basel). 2023 Jul;12(14):2746. PMC10383958, F2

Caption: Light−mediated signaling network in regulating seed germination. Under Far−Red light, PhyA Pr in the cytoplasm converts into its active form (PhyA Pfr) and translocates to the nucleus, stimulating the degradation of COP1/SPA1 (constitutive photomorphogenic protein 1, suppressor of PhyA−105), causing the accumulation of HY5 or by facilitating the degradation of PIFs to promote photomorphogenesis. Under red light, PhyB is activated and converts to its active Pfr form, moves to the nucleus, and interacts with SPA1, preventing the formation of the COP1/SPA complex, resulting in stabilization of HY5 and up−regulates the expression of photomorphogenic genes or by mediating PIFs protein levels. The active PhyB can be reversed to the inactive form by irradiating with low red/far−red lights. Under blue light, CRYs also regulate photomorphogenesis through the COP1, SPA, and HY5 pathway. Under UV light, cytoplasmic UVR8 senses the light and binds with COP1, moves to the nucleus then stabilizes the HY5 to promote photomorphogenesis.
